TIFAB Hsap PMID:26458771
GO-CAM causal activity model. Organism: Homo sapiens.

Activities:
1. protein binding, enabled by TIFAB [PMID 26458771]
   input: TRAF6 [PMID 26458771]
   occurs in: cytoplasm [PMID 26458771]
2. protein binding, enabled by TRAF6 [PMID 26458771]
   input: TIFAB [PMID 26458771]
   occurs in: cytoplasm [PMID 26458771]
3. protein binding, enabled by SQSTM1 [PMID 26458771]
   input: TIFAB [PMID 26458771]
4. protein binding, enabled by TIFA [PMID 26458771]
   input: TIFAB [PMID 26458771]
5. activity of TRAF2 [PMID 26458771]
   is causally upstream of or within toll-like receptor signaling pathway [PMID 26458771]
6. activity of TRAF2 [PMID 26458771]
   is causally upstream of or within positive regulation of canonical NF-kappaB signal transduction [PMID 26458771]
7. activity of TIFAB [PMID 26458771]
   is causally upstream of or within step 8 (toll-like receptor signaling pathway) [PMID 26458771]
8. toll-like receptor signaling pathway
   input: TRAF6 [PMID 26458771]
9. activity of TRAF6 [PMID 26458771]
   is causally upstream of or within positive regulation of canonical NF-kappaB signal transduction [PMID 26458771]
10. activity of TIFAB [PMID 26458771]
   is causally upstream of or within negative regulation of canonical NF-kappaB signal transduction [PMID 26458771]
11. activity of TRAF6 [PMID 26458771]
   is causally upstream of, negative effect (-) toll-like receptor signaling pathway [PMID 26458771]
12. protein binding, enabled by TIFAB [PMID 26458771]
   input: SQSTM1 [PMID 26458771]
13. protein binding, enabled by TIFAB [PMID 26458771]
   input: TRAF6 [PMID 26458771]

Gene products: SQSTM1, TIFA, TIFAB, TRAF2, TRAF6